iSF_1195: Cysteine Metabolism
Organism: Shigella flexneri 2a str. 301
13 reactions and 24 genes.

- Cys Gly + H2O -> L-Cysteine + Glycine in the cytosol. Alanyl aminopeptidase (cys-gly) (EC 3.4.11.2, 3.4.13.18, 3.4.11.23, 3.4.11.1, 3.4.13.-), encoded by pepD or pepN or pepA or pepB.
- L-Cysteine + H2O -> Hydrogen sulfide + Ammonium + Pyruvate in the cytosol. Cysteine Desulfhydrase (EC 4.4.1.28, 4.4.1.8, 4.4.1.1), encoded by tnaA or metC.
- O-Acetyl-L-serine + Hydrogen sulfide -> Acetate + L-Cysteine + H+ in the cytosol. Cysteine synthase (EC 2.5.1.47, 2.5.1.65), encoded by cysK or cysM.
- D-Cysteine + H2O -> Hydrogen sulfide + Ammonium + Pyruvate in the cytosol. D-cysteine desulfhydrase (EC 4.4.1.15), encoded by yedO.
- 3-Sulfino-L-alanine + 2 H+ -> L-Alanine + Sulfur dioxide in the cytosol. L-cysteine sulfinic acid desulfurase (EC 4.1.1.12, 4.4.1.1), encoded by SF2824.
- ATP + GTP + H2O + Sulfate -> Adenosine 5'-phosphosulfate + GDP + Phosphate + Diphosphate in the cytosol. Sulfate adenyltransferase (EC 2.7.7.4), encoded by cysN and cysD.
- Adenosine 5'-phosphosulfate + ATP -> ADP + H+ + 3'-Phosphoadenylyl sulfate in the cytosol. Adenylyl-sulfate kinase (EC 2.7.1.25), encoded by cysC.
- 3'-Phosphoadenylyl sulfate + Reduced thioredoxin -> 2 H+ + Adenosine 3',5'-bisphosphate + Sulfite + Oxidized thioredoxin in the cytosol. Phosphoadenylyl-sulfate reductase (thioredoxin) (EC 1.8.4.8), encoded by (cysH and trxC) or (cysH and trxA).
- H2O + Adenosine 3',5'-bisphosphate -> AMP + Phosphate in the cytosol. 3',5'-bisphosphate nucleotidase (EC 3.1.3.7, 3.1.3.97), encoded by cysQ.
- 5 H+ + 3 NADPH + Sulfite -> 3 H2O + Hydrogen sulfide + 3 NADP+ in the cytosol. Sulfite reductase (NADPH2) (EC 1.8.1.2), encoded by cysI and cysJ.
- Glutaredoxin (reduced) + 3'-Phosphoadenylyl sulfate -> Glutaredoxin (oxidized) + 2 H+ + Adenosine 3',5'-bisphosphate + Sulfite in the cytosol. Phosphoadenylyl-sulfate reductase (glutaredoxin) (EC 1.8.4.8), encoded by (cysH and grxA) or (cysH and grxB) or (cysH and ydhD) or (cysH and grxC).
- Acetyl-CoA + L-Serine <-> O-Acetyl-L-serine + CoA in the cytosol. Serine O-acetyltransferase (EC 2.3.1.30), encoded by cysE.
- 2 Reduced glutathione + S-Sulfo-L-cysteine -> L-Cysteine + Oxidized glutathione + H+ + Sulfite in the cytosol. S-sulfo-L-cysteine sulfite lyase, no gene assigned.

Genes: cysC, pepD, pepN, pepA, pepB, cysQ, yedO, tnaA, metC, cysK, cysM, SF2824, cysH, trxC, trxA, grxA, grxB, ydhD, grxC, cysN, cysD, cysE, cysI, cysJ